acetochlor
Xenopus laevis, Comparative Toxicogenomics Database, MeSH C043377

Interactions in context:
- acetochlor inhibits the reaction [[6-fluorotestosterone co-treated with Norgestrel] binds to and results in increased activity of AR.L protein] (PMID 33049310)
- acetochlor binds to and results in decreased activity of ESR1.L protein (PMID 33049310)
- acetochlor binds to and results in increased activity of ESR2.L protein (PMID 33049310)
